N2-citryl-N6-acetyl-N6-hydroxylysine synthase
EC 6.3.2.38
Class: Ligases > Forming carbon-nitrogen bonds > Acid-D-amino-acid ligases (peptide synthases)
Systematic name: citrate:N6-acetyl-N6-hydroxy-L-lysine ligase (AMP-forming)
Also called: Nalpha-citryl-Nepsilon-acetyl-Nepsilon-hydroxylysine synthase; iucA (gene name)

Reaction:
* 2 ATP + citrate + N6-acetyl-N6-hydroxy-L-lysine + H2O = 2 ADP + 2 phosphate + N6-acetyl-N2-citryl-N6-hydroxy-L-lysine

Reactions in KEGG:
* Citrate + N6-Acetyl-N6-hydroxy-L-lysine + ATP <=> N2-Citryl-N6-acetyl-N6-hydroxy-L-lysine + AMP + Diphosphate (R10090)

Substrates:
* ATP; citrate; N6-acetyl-N6-hydroxy-L-lysine; H2O

Products:
* ADP; phosphate; N6-acetyl-N2-citryl-N6-hydroxy-L-lysine

Pathways:
* Biosynthesis of various other secondary metabolites (map00997)
* Metabolic pathways (map01100)
* Biosynthesis of secondary metabolites (map01110)
* Microbial metabolism in diverse environments (map01120)

Comment:
* Requires Mg2+. The enzyme is involved in the biosynthesis of aerobactin, a dihydroxamate siderophore. It belongs to a class of siderophore synthases known as type A nonribosomal peptide synthase-independent synthases (NIS). Type A enzymes are responsible for the formation of amide or ester bonds between polyamines or amino alcohols and a prochiral carboxyl group of citrate. The enzyme is believed to form an adenylate intermediate prior to ligation.

Orthologs:
* N2-citryl-N6-acetyl-N6-hydroxylysine synthase (iucA, K03894)

History:
* EC 6.3.2.38 created 2012, modified 2019

References:
* Gibson F and Magrath DI. The isolation and characterization of a hydroxamic acid (aerobactin) formed by Aerobacter aerogenes 62-I. Biochim Biophys Acta 192:175-84 (1969) PMID:4313071
* Maurer PJ and Miller M. Microbial iron chelators: total synthesis of aerobactin and its constituent amino acid, N6-acetyl-N6-hydroxylysine. J Am Chem Soc 104:3096-3101 (1982)
* de Lorenzo V et al. Aerobactin biosynthesis and transport genes of plasmid ColV-K30 in Escherichia coli K-12. J Bacteriol 165:570-8 (1986) PMID:2935523
* Appanna DL et al. Aerobactin synthesis in a cell-free system of Aerobacter aerogenes 62-1. Biochim Biophys Acta 801:437-443 (1984)
* Challis GL. A widely distributed bacterial pathway for siderophore biosynthesis independent of nonribosomal peptide synthetases. Chembiochem 6:601-11 (2005) PMID:15719346
* Oves-Costales D et al. The long-overlooked enzymology of a nonribosomal peptide synthetase-independent pathway for virulence-conferring siderophore biosynthesis. Chem Commun (Camb) 6530-41 (2009) PMID:19865642
